Organism: Burkholderia vietnamiensis (strain G4 / LMG 22486) (Burkholderia cepacia (strain R1808))

Member: tRNA (guanine-N(7)-)-methyltransferase, gene trmB (Bcep1808_0849), UniProt A4JC58, EC 2.1.1.33
  guanosine(46) in tRNA + S-adenosyl-L-methionine = N(7)-methylguanosine(46) in tRNA + S-adenosyl-L-homocysteine [RHEA:42708]
  Evidence for the pathway: by sequence model

Pathway: N(7)-methylguanine-tRNA biosynthesis (trna modification) in Burkholderia vietnamiensis (strain G4 / LMG 22486) (Burkholderia cepacia (strain R1808)).
